Curated chemical-gene interactions, Comparative Toxicogenomics Database
Organism: Gymnogyps californianus

The compound results in increased expression of mRNA:
- ESR1, ESR2 (PMID 26372180)

Compound: nonachlor (MeSH C001870)
